(R)-pantothenate biosynthesis in Burkholderia lata (strain ATCC 17760 / DSM 23089 / LMG 22485 / NCIMB 9086 / R18194 / 383)

Class: Cofactor biosynthesis

Sub-pathway: (R)-pantoate from 3-methyl-2-oxobutanoate
Step 1 of 2: 3-methyl-2-oxobutanoate hydroxymethyltransferase 1, gene panB1 (Bcep18194_B2722), UniProt Q391N3, EC 2.1.2.11
  (6R)-5,10-methylene-5,6,7,8-tetrahydrofolate + 3-methyl-2-oxobutanoate + H2O = 2-dehydropantoate + (6S)-5,6,7,8-tetrahydrofolate [RHEA:11824]
  Cofactors: Mg(2+)
  Location: Cytoplasm
  Evidence for the pathway: by sequence model
Step 1 of 2: 3-methyl-2-oxobutanoate hydroxymethyltransferase 2, gene panB2 (Bcep18194_A3842), UniProt Q39JC5, EC 2.1.2.11
  (6R)-5,10-methylene-5,6,7,8-tetrahydrofolate + 3-methyl-2-oxobutanoate + H2O = 2-dehydropantoate + (6S)-5,6,7,8-tetrahydrofolate [RHEA:11824]
  Cofactors: Mg(2+)
  Location: Cytoplasm
  Function: Catalyzes the reversible reaction in which hydroxymethyl group from 5,10-methylenetetrahydrofolate is transferred onto alpha-ketoisovalerate to form ketopantoate.
  Evidence for the pathway: by sequence model

Sub-pathway: beta-alanine from L-aspartate
Step 1 of 1: Aspartate 1-decarboxylase, gene panD (Bcep18194_A5774), UniProt Q39DU8, EC 4.1.1.11
  L-aspartate + H(+) = beta-alanine + CO2 [RHEA:19497]
  Cofactors: pyruvate
  Location: Cytoplasm
  Evidence for the pathway: by sequence model

Sub-pathway: (R)-pantothenate from (R)-pantoate and beta-alanine
Step 1 of 1: Pantothenate synthetase, gene panC (Bcep18194_A5773), UniProt Q39DU9, EC 6.3.2.1
  (R)-pantoate + beta-alanine + ATP = (R)-pantothenate + AMP + diphosphate + H(+) [RHEA:10912]
  Location: Cytoplasm
  Evidence for the pathway: by sequence model
